MNXR176695: L-serine-phosphatidylethanolamine phosphatidyltransferase

Reaction: ethanolamine (MNXM218) + 1-(9Z-hexadecenoyl)-2-(9Z,12Z,15Z-octadecatrienoyl)-sn-glycero-3-phospho-L-serine (MNXM32518) = PE(16:1(9Z)/18:3(9Z,12Z,15Z)) (MNXM32516) + L-serine (MNXM737787)
Mass and charge balanced.
Compounds:
- ethanolamine (MNXM218; chebi:57603), C2H8NO, charge 1, SMILES [NH3+]CCO
- 1-(9Z-hexadecenoyl)-2-(9Z,12Z,15Z-octadecatrienoyl)-sn-glycero-3-phospho-L-serine (MNXM32518; slm:000005249), C40H69NO10P, charge -1, SMILES CC/C=C\C/C=C\C/C=C\CCCCCCCC(=O)O[C@H](COC(=O)CCCCCCC/C=C\CCCCCC)COP(=O)([O-])OC[C@H]([NH3+])C(=O)[O-]
- PE(16:1(9Z)/18:3(9Z,12Z,15Z)) (MNXM32516; chebi:182029), C39H70NO8P, charge 0, SMILES CC/C=C\C/C=C\C/C=C\CCCCCCCC(=O)O[C@H](COC(=O)CCCCCCC/C=C\CCCCCC)COP(=O)(O)OCCN
- L-serine (MNXM737787; chebi:33384), C3H7NO3, charge 0, SMILES [NH3+][C@@H](CO)C(=O)[O-]
EC numbers: 2.7.8.29 (L-serine-phosphatidylethanolamine phosphatidyltransferase)

The same reaction in each source database:
- ModelSEED rxn23680 (L-serine-phosphatidylethanolamine phosphatidyltransferase; L-1-phosphatidylethanolamine:L-serine phosphatidyltransferase; PTDSS2 (gene name); RXN-1382.c.metaexp.CPD-8288_CPD-8335; phosphatidylserine synthase 2; serine-exchange enzyme II): L-Serine + 1-(9Z-hexadecenoyl)-2-(9Z,12Z,15Z-octadecatrienoyl)-sn-glycero-3-phosphoethanolamine = Aminoethanol + 1-(9Z-hexadecenoyl)-2-(9Z,12Z,15Z-octadecatrienoyl)-sn-glycero-3-phosphoserine
- ModelSEED rxn37199 (L-serine-phosphatidylethanolamine phosphatidyltransferase; L-1-phosphatidylethanolamine:L-serine phosphatidyltransferase; PTDSS2 (gene name); RXN-1382.e.metaexp.CPD-8288_CPD-8335; phosphatidylserine synthase 2; serine-exchange enzyme II): L-Serine + 1-(9Z-hexadecenoyl)-2-(9Z,12Z,15Z-octadecatrienoyl)-sn-glycero-3-phosphoethanolamine = Aminoethanol + 1-(9Z-hexadecenoyl)-2-(9Z,12Z,15Z-octadecatrienoyl)-sn-glycero-3-phosphoserine
